Candidate Homo sapiens genes, from OCR of the figure and alias matching: P2RY11, FPR2, PANX1

Caption: Epithelial repair mediated by LXA4 in bronchial epithelium. LXA4 stimulates wound healing by enhancing cell proliferation, migration of human CF bronchial epithelial cells. This mechanism is mediated by the FPR2 receptor, an apical ATP release and the subsequent stimulation of P2Yx receptors leading to intracellular calcium mobilization. The CF airway epithelial repair induced by LXA4 also involves ERK1/2 phosphorylation and KATP channel stimulation (; ). LXA4 maintains airway epithelial structure by stimulating tight junction (TJ) proteins synthesis and trafficking to the apical membrane leading to an increase of transepithelial electrical resistance (). SPMs stimulation of the ERK pathway has also been demonstrated in corneal epithelial repair (; ; ; ).
Paper: The Role of Specialized Pro-Resolving Mediators in Cystic Fibrosis Airways Disease. Maelle Briottet, et al. Front Pharmacol. 2020;11:1290. PMC7493015, F7
Pathway figure: Epithelial repair mediated by LXA4 in bronchial epithelium
